Pathway: coenzyme A biosynthesis
Organism: Methanococcus maripaludis (strain C5 / ATCC BAA-1333)

Class: Cofactor biosynthesis

Member: GTP-dependent dephospho-CoA kinase, gene MmarC5_1195, UniProt A4FZ59, EC 2.7.1.237
  3'-dephospho-CoA + GTP = GDP + CoA + H(+) [RHEA:61156]
  Function: Catalyzes the GTP-dependent phosphorylation of the 3'-hydroxyl group of dephosphocoenzyme A to form coenzyme A (CoA).
  Evidence for the pathway: by sequence model
Member: Probable L-tyrosine/L-aspartate decarboxylase, gene mfnA (MmarC5_1547), UniProt A4G060, EC 4.1.1.11, 4.1.1.25
  L-tyrosine + H(+) = tyramine + CO2 [RHEA:14345]
  L-aspartate + H(+) = beta-alanine + CO2 [RHEA:19497]
  Cofactors: pyridoxal 5'-phosphate
  Evidence for the pathway: by sequence model
